FAM208A: innate immunity interactions
Curated in InnateDB. Organism: Homo sapiens.

BMI1 physically associates with FAM208A (physical association). coimmunoprecipitation, epithelial cell, prostate gland, PMID 24457600
RNF2 (RING1B) physically associates with FAM208A (physical association). anti bait coimmunoprecipitation, epithelial cell, prostate gland, PMID 24457600
SUZ12 physically associates with FAM208A (physical association). anti bait coimmunoprecipitation, epithelial cell, prostate gland, PMID 24457600